Curated chemical-gene interactions, Comparative Toxicogenomics Database
Organism: Rattus norvegicus

The compound results in decreased expression of mRNA:
- Mdm2 (PMID 11502571)

The compound results in increased expression of mRNA:
- Tp53 (PMID 11502571)

The compound results in increased stability of mRNA:
- Tp53 (PMID 11502571)

The compound results in increased stability of protein:
- Tp53 (PMID 11502571)

Interactions in context:
- [the compound results in decreased abundance of Polyamines] which results in decreased expression of and results in decreased activity of PLCG1 protein (PMID 16973916)
- [[the compound results in decreased abundance of Polyamines] which results in decreased expression of and results in decreased activity of PLCG1 protein] which results in decreased abundance of Inositol 1,4,5-Trisphosphate (PMID 16973916)
- [the compound results in decreased abundance of Polyamines] which results in decreased expression of PLCG1 mRNA (PMID 16973916)
- Spermidine inhibits the reaction [the compound results in increased expression of TP53 mRNA] (PMID 11502571)

Effects on cell and tissue processes:
- [the compound results in decreased abundance of Polyamines] which affects cellular calcium ion homeostasis, in Epithelial Cells, Cell Line (PMID 16973916)
- [the compound results in decreased abundance of Polyamines] which results in increased negative regulation of epithelial cell migration, in Epithelial Cells, Cell Line (PMID 16973916)

Compound: Eflornithine (MeSH D000518)
